IQCF1 (Homo sapiens): relations recorded in Comparative Toxicogenomics Database

IQCF1 is affected by bisphenol A [PMID 29275510, 31601247]; methotrexate [PMID 24449571]; permethrin [PMID 37047231]; quercetin [PMID 15221776].